Organism: Sinorhizobium fredii (strain NBRC 101917 / NGR234)

Member: Phosphoenolpyruvate carboxykinase (ATP), gene pckA (NGR_c33940), UniProt P43086, EC 4.1.1.49
  oxaloacetate + ATP = phosphoenolpyruvate + ADP + CO2 [RHEA:18617]
  Cofactors: Mn(2+)
  Location: Cytoplasm
  Evidence for the pathway: by sequence model

Pathway: gluconeogenesis (carbohydrate biosynthesis) in Sinorhizobium fredii (strain NBRC 101917 / NGR234).
